Relations of Homo sapiens MIR133B in Comparative Toxicogenomics Database, through Pathway Commons

MIR133B is affected by Arsenic Trioxide [PMID 22072212]; Resveratrol [PMID 25605016]; benzo[a]pyrene [PMID 27901495].